4-(3-(2-propyl-3-hydroxy-4-acetyl)phenoxy)propyloxyphenoxy acetic acid
Rattus norvegicus, Comparative Toxicogenomics Database, MeSH C520164

4-(3-(2-propyl-3-hydroxy-4-acetyl)phenoxy)propyloxyphenoxy acetic acid results in increased expression of mRNA:
- Cd36, Fabp7, Lrat, Rbp1 (PMID 12576510)
- Acsl6, Ppard (PMID 10585473)
- Mlycd (PMID 15721863)

4-(3-(2-propyl-3-hydroxy-4-acetyl)phenoxy)propyloxyphenoxy acetic acid results in increased activity of protein:
- Ppard (PMID 10585473)

Interactions in context:
- Cycloheximide inhibits the reaction [4-(3-(2-propyl-3-hydroxy-4-acetyl)phenoxy)propyloxyphenoxy acetic acid results in increased expression of ACSL6 mRNA] (PMID 10585473)
- Dactinomycin inhibits the reaction [4-(3-(2-propyl-3-hydroxy-4-acetyl)phenoxy)propyloxyphenoxy acetic acid results in increased expression of ACSL6 mRNA] (PMID 10585473)
- [4-(3-(2-propyl-3-hydroxy-4-acetyl)phenoxy)propyloxyphenoxy acetic acid co-treated with Carbon Tetrachloride] results in increased expression of ACTA2 protein (PMID 12512042)
- 4-(3-(2-propyl-3-hydroxy-4-acetyl)phenoxy)propyloxyphenoxy acetic acid affects the reaction [Dietary Fats affects the expression of ADIPOQ mRNA] (PMID 17418807)
- 4-(3-(2-propyl-3-hydroxy-4-acetyl)phenoxy)propyloxyphenoxy acetic acid inhibits the reaction [Phenylephrine results in increased expression of CCL2 mRNA] (PMID 15721863)
- [4-(3-(2-propyl-3-hydroxy-4-acetyl)phenoxy)propyloxyphenoxy acetic acid co-treated with Carbon Tetrachloride] results in increased expression of COL3A1 protein (PMID 12512042)
- 4-(3-(2-propyl-3-hydroxy-4-acetyl)phenoxy)propyloxyphenoxy acetic acid inhibits the reaction [Phenylephrine results in decreased expression of CPT1B mRNA] (PMID 15721863)
- [4-(3-(2-propyl-3-hydroxy-4-acetyl)phenoxy)propyloxyphenoxy acetic acid co-treated with Dietary Fats] results in increased expression of INS1 protein (PMID 17418807)
- 4-(3-(2-propyl-3-hydroxy-4-acetyl)phenoxy)propyloxyphenoxy acetic acid affects the reaction [Dietary Fats affects the expression of NAMPT mRNA] (PMID 17418807)
- 4-(3-(2-propyl-3-hydroxy-4-acetyl)phenoxy)propyloxyphenoxy acetic acid inhibits the reaction [Phenylephrine results in increased expression of NPPA mRNA] (PMID 15721863)
- 4-(3-(2-propyl-3-hydroxy-4-acetyl)phenoxy)propyloxyphenoxy acetic acid inhibits the reaction [Phenylephrine results in decreased expression of PDK4 mRNA] (PMID 15721863)
- 4-(3-(2-propyl-3-hydroxy-4-acetyl)phenoxy)propyloxyphenoxy acetic acid affects the reaction [Dietary Fats affects the expression of PPARD mRNA] (PMID 17418807)
- 4-(3-(2-propyl-3-hydroxy-4-acetyl)phenoxy)propyloxyphenoxy acetic acid promotes the reaction [PPARD protein binds to RELA protein] (PMID 15721863)
- [4-(3-(2-propyl-3-hydroxy-4-acetyl)phenoxy)propyloxyphenoxy acetic acid results in increased activity of PPARD protein] which results in decreased susceptibility to Phenylephrine (PMID 15721863)
- 4-(3-(2-propyl-3-hydroxy-4-acetyl)phenoxy)propyloxyphenoxy acetic acid inhibits the reaction [Lipopolysaccharides results in increased activity of RELA protein] (PMID 15721863)
- 4-(3-(2-propyl-3-hydroxy-4-acetyl)phenoxy)propyloxyphenoxy acetic acid affects the reaction [Dietary Fats affects the expression of RETN mRNA] (PMID 17418807)

Effects on cell and tissue processes:
- 4-(3-(2-propyl-3-hydroxy-4-acetyl)phenoxy)propyloxyphenoxy acetic acid inhibits the reaction [[Dietary Fats affects cholesterol metabolic process] which results in decreased abundance of Cholesterol, HDL], in Serum (PMID 17418807)
- 4-(3-(2-propyl-3-hydroxy-4-acetyl)phenoxy)propyloxyphenoxy acetic acid inhibits the reaction [[Dietary Fats affects cholesterol metabolic process] which results in increased abundance of Cholesterol], in Serum (PMID 17418807)
- [4-(3-(2-propyl-3-hydroxy-4-acetyl)phenoxy)propyloxyphenoxy acetic acid co-treated with Dietary Fats] affects glucose metabolic process, in Serum (PMID 17418807)
- [[4-(3-(2-propyl-3-hydroxy-4-acetyl)phenoxy)propyloxyphenoxy acetic acid co-treated with Dietary Fats] affects glucose metabolic process] which results in increased abundance of Glucose, in Serum (PMID 17418807)
